sodium arsenate (part 1 of 5)
Homo sapiens, Comparative Toxicogenomics Database, MeSH C009277

Sodium arsenate results in decreased expression of protein:
- AAGAB, ABCB7, ABCE1, ABHD14A-ACY1, ACAA1, ACACA, ACAD8, ACADVL, ACIN1, ACO2, ACP1, ACTB, ACTL6A, ACTN1, ACTN4, ACTR3, ADD2, ADD3, ADSL, AGFG1, AGK, AGPS, AHCYL1, AHNAK, AHNAK2, AIMP1, AKAP12, AKAP8, AKR1A1, ALDH2, ALDH3A2, ALDH4A1, ALYREF, ANAPC1, ANP32A, ANXA6, ANXA7, AP2M1, ARL3, ARMC10, ASPH, ASS1, ATG16L1, ATL3, ATP1A1, ATP2A2, ATP6AP2, ATP6V1E1, ATPAF1, AVEN, BAZ1B, BCL2L13, BLMH, BOP1, BPNT2, BUB3, C12orf43, C1QBP, CACNA2D1, CADM1, CALR, CALU, CAPN5, CAPZA1, CARHSP1, CARS1, CASP3, CAT, CBR1, CCAR1, CCT8, CD2AP, CD2BP2, CD81, CDC37, CDH2, CELF1, CFL1, CFL2, CHAMP1, CHMP4B, CHP1, CIAO2B, CIRBP, CKAP5, CLIP1, CLNS1A, CLPB, CLPTM1L, CNDP2, CNTN2, COL11A1, COPS4, COPS5, COPS7A, COPS8, CORO2B, COX5A, CPD, CPNE3, CPSF7, CRB2, CRKL, CSNK2A2, CTNNB1, CTNND1, CTSL, DAP3, DAZAP1, DBN1, DBNL, DBT, DCLK2, DCTN1, DCTN6, DDAH1, DDAH2, DDX42, DDX6, DECR1, DEK, DFFA, DHFR, DHODH, DHRS2, DHRS4L2, DHRS7, DIP2B, DIS3, DLAT, DLD, DLG1, DNAJB11, DNAJC7, DNAJC9, DNM2, DNPH1, DNTTIP2, DSTN, ECHDC1, ECI2, EEF1B2, EEF1D, EEF1E1-BLOC1S5, EIF1AX, EIF2A, EIF2AK4, EIF2S3, EIF3C, EIF3F (PMID 38348393)
- EIF3H, EIF3I, EIF3K, EIF3M, EIF4A1, EIF4G3, EIF6, ELAC2, ELP1, EMC1, EMC10, EMC8, EMD, ENOPH1, EP400, EPB41L2, EPHA2, EPRS1, ERCC3, ERP44, ETFA, EXD2, EXOSC10, EXOSC2, EXOSC6, FAH, FAHD2B, FAM114A2, FAM3C, TSLIG3A, FARP1, FARSA, FARSB, FDXR, FEN1, FH, FIP1L1, FKBP11, FKBP15, FKBP9, FMR1, FUS, FXR1, GABPA, GALE, GAPDH, GFAP, GLDC, GLG1, GMEB2, GNAI3, GNB2, GNPDA2, GOLGA2, GOLGB1, GOT1, GPHN, GPN1, GRHPR, GRK2, GRPEL1, GSR, GTF2A1, GTF2F2, GTF3C1, HADHB, HBS1L, HDGFL2, HDHD5, HDLBP, HINT1, HMGB1, HMGCL, HNRNPA0, HNRNPA1, HNRNPA3, HNRNPAB, HNRNPC, HNRNPD, HNRNPF, HNRNPL, HNRNPR, HNRNPUL2-BSCL2, HPRT1, HS2ST1, HSPA5, HSPA9, HYPK, IARS2, IDH1, IDH2, IFT27, IGBP1, IGF2BP2, IGF2BP3, ILF3, IMMT, IMPDH2, ISYNA1, ITGA6, ITGA7, ITGAV, ITGB1, ITPA, IVD, KHSRP, KIF1B, KIF21A, KLC1, KTN1, LAP3, LARP1, LAS1L, LDAH, LGALS3BP, LGMN, LIMA1, LMNA, LMNB1, LONP2, LPCAT1, LRRC59, LRRFIP1, LSM1, LSM12, LSS, MACROD1, MACROH2A1, MAP4, MAPK1, MAPRE1, MAT2A, MCFD2, MCM6, MCM7, MCU, MDH1, MDH2, METTL16, MFF, MGRN1, MIA3, MIF, MINPP1, MIPEP, MIX23, MKI67, MLEC, MPI, MPST (PMID 38348393)
- MRPL21, MRPL40, MRPL45, MRTO4, MTHFD1, MTHFD1L, MMUT, MVB12A, MYL12A, MYO6, NACAD, NANS, NAP1L1, MT-ND5, NDUFS1, NDUFS2, NDUFS3, NELFB, NHP2, NIBAN1, NIP7, NIPSNAP3A, NLRP2, NME1-NME2, NNT, NOB1, NOP16, NOP2, NPM1, NRCAM, NRP1, NRP2, NTMT1, NUCB1, NUCB2, NUDT5, NUP37, NUTF2, NXF1, OPA1, OSBPL6, PAF1, PAFAH1B2, PANK4, PBX1, PC, PCBP2, PCCA, PCDHGC3, PCM1, PCMT1, PDCD10, PDCD4, PDHA1, PDHB, PDIA3, PDIA4, PDLIM1, PEBP1, PEF1, PEPD, PEX19, PEX3, PFDN2, PGK1, PGM3, PHF3, PHIP, PIN1, PLCG1, PLIN3, PLOD1, PLXNC1, PMPCA, PNKP, POGZ, POLA1, POLD2, POLR1A, POLR2B, POP1, PPIG, PPME1, PPP1R8, PPP4C, PPP4R3A, PPP6R1, PPP6R3, PRDX3, PRDX5, PRDX6, PREP, PRKCSH, PRKDC, PRMT5, PRPF3, PRXL2A, PSAP, PSIP1, PSMA2, PSMA5, PSMA6, PSMA7, PSMB1, PSMB3, PSMB4, PSMB5, PSMB6, PSMC2, PSMC4, PSMC6, PSMD10, PSMD11, PSMD4, PSMD7, PSMD8, PSME1, PTK7, PTRH2, PUF60, PXDN, PYCR1, PYGM, QKI, QRICH1, QRSL1, QSOX2, RAB11FIP1, RAB14, RAB1B, RAB5A, RAB5B, RAB5C, RAB6A, RAB7A, RAE1, RANBP2, RBBP4, RBBP6, RBM25, RBM8A, RCC1, RCN1, RCN2, RCN3, RDH13, RELCH, RHOT2, RMDN1, RNF40 (PMID 38348393)
- RNH1, RNPEP, RNPS1, RO60, ROCK2, RP2, RPAP3, RPE, RPF2, RPL10A, RPL12, RPL17, RPL23, RPL30, RPL4, RPL5, RPLP0, RPLP1, RPLP2, RPN1, RPRD2, RPS15, RPS2, RPS21, RPS28, RPSA, RRBP1, RTCA, RTCB, RUVBL1, SACS, SAMM50, SAP18, SARNP, SARS2, SCARB2, SCLY, SDCBP, SDHA, SEC11A, SEC13, SEC22B, SENP3-EIF4A1, SEPHS1, SERPINH1, SEZ6L, SF3A3, SF3B1, SF3B2, SF3B4, SF3B6, SH3GLB1, SH3PXD2B, SHMT2, SKIC8, SKP1, SLC12A7, SLC25A5, SLC25A6, SLK, SMARCA4, SMC1A, SMC2, SMS, SNRPB2, SOD1, SOD2, SON, SP3, SPECC1, SPG7, SPINDOC, SPTLC1, SRP54, SRRM1, SRRM2, SRRT, SRSF10, SRSF3, SSBP1, SSR1, STAU1, STEAP3, STMN1, STRN3, SUCLG1, SUCLG2, SUPT5H, SYNJ2BP-COX16, TARDBP, TBCE, TBL1XR1, TCP1, TECR, TEX264, THUMPD3, TIA1, TIGAR, TIMM17A, TIMM8B, TJP1, TKFC, TMED7-TICAM2, TMEM263, TMX3, TP53I3, TPI1, TPM3, TRIM2, TRIM28, TRIM65, TSN, TSR1, TTC19, TTYH3, TUBA4A, TUBB2B, TUBB3, TUBB6, TWF1, TXNDC12, TXNDC17, TXNL1, U2SURP, UBA5, UBA6, UBASH3B, UBE2N, UBLCP1, UBXN7, UGGT1, UHRF1, UMPS, UQCC2, UQCRC1, UTP14A, UTP15, UTP20, VPS35, VSNL1, VTI1A, WDR18, WDR5, WDR82, XPNPEP1, XRN2, YARS1, YJU2, YLPM1, ZC3H15 (PMID 38348393)
- ZFR, ZMYM2, ZNF207, ZNF638 (PMID 38348393)
- IL10 (PMID 35363433)
- IVL (PMID 7848924)

Sodium arsenate results in increased expression of protein:
- AASDHPPT, ADAM9, ADSS2, AGL, ALDH16A1, ANKHD1, ATG7, BAG3, BCS1L, BLOC1S6, CDAN1, CDCA2, CDK5RAP3, COPG2, CRYZL1, DENND4C, DYNC2H1, ECHS1, FERMT2, GATB, GBE1, GIT2, GNAQ, GSTM3, HEATR1, HECTD1, HMOX1, IBA57, KIDINS220, LSM8, MFN2, MRPL28, MRPS30, MVK, MYO9B, NDUFA10, NEMF, NUDT16, NUP107, NUP188, NUP205, NUP210, PDXK, PIGS, PPOX, PPP1R10, PSMF1, PYGL, QPCTL, RANBP6, RNASEH2B, RPRD1B, RSF1, SMG1, SURF4, THTPA, TIPRL, CNOT12, UAP1, VAC14, VPS53, WASL, WNK1, XPOT (PMID 38348393)
- IL6, KRT1, KRT10, METTL3 (PMID 35363433)
- EPO, HIF1A (PMID 36513130)

Sodium arsenate results in decreased expression of mRNA:
- ADIRF, ALDH1A3, AOC1, ARHGDIB, CAMK2G, CAPNS1, CDC20, CTSH, DHRS3, EMP1, FABP5, GJA1, GLUL, HSD11B2, ID1, ID2, ID3, IGFBP2, IGFBP3, ITGB6, KRT10, LGALS7, MED21, NRIP1, PLAAT3, PLAAT4, POLR2E, PSCA, PSMB8, SERPINB4, TNFAIP2, TP53I3, TRIM31 (PMID 12727804)
- FLG, IVL, SPRR1A, SPRR1B, TGM1 (PMID 11485391)
- MIR302B, MIR302C, MIR589 (PMID 38348393)
- CDKN2A (PMID 11825526)
- EPO (PMID 38876227)

Sodium arsenate results in increased expression of mRNA:
- ABCC2, AKR1B1, AKR1C1, ASNS, DDIT3, EEF1A1, EEF1A2, FTH1, FTL, GCLC, GPX2, HMOX1, MLLT11, NQO1, PDGFA, SPINK1, SPRR2A, TKT, TRAP1, TRIM16, TXNRD1, UPP1 (PMID 12727804)
- APAF1, CASP3, HSPA1A, HSPA8, MAP1LC3B, MIR509-3, SNCA, SQSTM1 (PMID 38348393)
- AS3MT, EPO, HIF1A (PMID 36513130)
- NFE2L2, SIRT1 (PMID 38876227)
- METTL3 (PMID 35363433)
- PRDX1 (PMID 9506838)

Sodium arsenate analog results in decreased expression of mRNA:
- CD36, LPL, PPARG (PMID 23221991)

Sodium arsenate results in increased phosphorylation of protein:
- MAPK8, MAPK9 (PMID 12221076)
- DCP1A (PMID 19084008)

Sodium arsenate results in decreased activity of protein:
- CDC25B (PMID 20025242)

Sodium arsenate results in increased methylation of gene:
- CDKN2A (PMID 11825526)

Sodium arsenate results in increased activity of protein:
- SLC22A8 (PMID 28629854)

Interactions in context:
- [sodium arsenate results in increased abundance of Arsenic] which results in decreased expression of AADACL2 mRNA (PMID 32525701)
- [sodium arsenate results in increased abundance of Arsenic] which results in decreased expression of AAK1 mRNA (PMID 32525701)
- [sodium arsenate results in increased abundance of Arsenic] which results in decreased expression of ABCA12 mRNA (PMID 32525701)
- nobiletin inhibits the reaction [sodium arsenate results in decreased expression of ABCB7 protein] (PMID 38348393)
- ABCC1 protein results in decreased susceptibility to sodium arsenate (PMID 10685512)
- ABCC1 protein results in increased secretion of sodium arsenate (PMID 10685512)
- [MYCN protein affects the expression of ABCC1 mRNA] which affects the susceptibility to sodium arsenate (PMID 10348353)
- verlukast inhibits the reaction [ABCC1 protein results in decreased susceptibility to sodium arsenate] (PMID 10685512)
- [sodium arsenate results in increased abundance of Arsenic] which results in increased expression of ABCC3 mRNA (PMID 32525701)
- [sodium arsenate results in increased abundance of Arsenic] which results in decreased expression of ABCG4 mRNA (PMID 32525701)
- [sodium arsenate results in increased abundance of Arsenic] which results in decreased expression of ABHD12B mRNA (PMID 32525701)
- [sodium arsenate results in increased abundance of Arsenic] which results in increased expression of ABI3BP mRNA (PMID 32525701)
- [sodium arsenate results in increased abundance of Arsenic] which results in increased expression of ABL2 mRNA (PMID 32525701)
- [sodium arsenate results in increased abundance of Arsenic] which results in increased expression of ABLIM2 mRNA (PMID 32525701)
- nobiletin inhibits the reaction [sodium arsenate results in decreased expression of ACAD8 protein] (PMID 38348393)
- [sodium arsenate results in increased abundance of Arsenic] which results in decreased expression of ACAD9 mRNA (PMID 32525701)
- [sodium arsenate results in increased abundance of Arsenic] which results in decreased expression of ACADVL mRNA (PMID 32525701)
- [sodium arsenate results in increased abundance of Arsenic] which results in increased expression of ACAP1 mRNA (PMID 32525701)
- [sodium arsenate results in increased abundance of Arsenic] which results in decreased expression of ACER1 mRNA (PMID 32525701)
- [sodium arsenate results in increased abundance of Arsenic] which results in increased expression of ACER3 mRNA (PMID 32525701)
- nobiletin inhibits the reaction [sodium arsenate results in decreased expression of ACIN1 protein] (PMID 38348393)
- nobiletin inhibits the reaction [sodium arsenate results in decreased expression of ACO2 protein] (PMID 38348393)
- [sodium arsenate results in increased abundance of Arsenic] which results in decreased expression of ACP3 mRNA (PMID 32525701)
- [sodium arsenate results in increased abundance of Arsenic] which results in decreased expression of ACP7 mRNA (PMID 32525701)
- [sodium arsenate results in increased abundance of Arsenic] which results in increased expression of ADAMTS1 mRNA (PMID 32525701)
- [sodium arsenate results in increased abundance of Arsenic] which results in decreased expression of ADAP2 mRNA (PMID 32525701)
- [sodium arsenate results in increased abundance of Arsenic] which results in decreased expression of ADGRL1 mRNA (PMID 32525701)
- [sodium arsenate results in increased abundance of Arsenic] which results in decreased expression of ADH7 mRNA (PMID 32525701)
- [sodium arsenate results in increased abundance of arsenic acid] which results in increased expression of ADM mRNA (PMID 38630284)
- [sodium arsenate results in increased abundance of Arsenic] which results in decreased expression of AGA mRNA (PMID 32525701)
- nobiletin inhibits the reaction [sodium arsenate results in decreased expression of AGK protein] (PMID 38348393)
- [sodium arsenate results in increased abundance of Arsenic] which results in increased expression of AGO2 mRNA (PMID 32525701)
- [sodium arsenate results in increased abundance of Arsenic] which results in decreased expression of AGR2 mRNA (PMID 32525701)
- [sodium arsenate results in increased abundance of Arsenic] which results in increased expression of AKNAD1 mRNA (PMID 32525701)
- [sodium arsenate results in increased abundance of Arsenic] which results in increased expression of AKR1B10 mRNA (PMID 32525701)
- [sodium arsenate results in increased abundance of Arsenic] which results in increased expression of AKR1C2 mRNA (PMID 32525701)
- [sodium arsenate results in increased abundance of arsenic acid] which results in increased expression of AKR1C3 mRNA (PMID 38630284)
- [sodium arsenate results in increased abundance of Arsenic] which results in increased expression of AKR1C3 mRNA (PMID 32525701)
- [sodium arsenate results in increased abundance of Arsenic] which results in increased expression of AKR1C4 mRNA (PMID 32525701)
- [sodium arsenate results in increased abundance of Arsenic] which results in decreased expression of ALDH1A3 mRNA (PMID 32525701)
- nobiletin inhibits the reaction [sodium arsenate results in decreased expression of ALDH2 protein] (PMID 38348393)
- [sodium arsenate results in increased abundance of Arsenic] which results in decreased expression of ALDH3B2 mRNA (PMID 32525701)
- nobiletin inhibits the reaction [sodium arsenate results in decreased expression of ALDH4A1 protein] (PMID 38348393)
- [sodium arsenate results in increased abundance of Arsenic] which results in decreased expression of ALG14 mRNA (PMID 32525701)
- [sodium arsenate results in increased abundance of Arsenic] which results in decreased expression of ALOX12B mRNA (PMID 32525701)
- [sodium arsenate results in increased abundance of Arsenic] which results in decreased expression of ALOXE3 mRNA (PMID 32525701)
- [sodium arsenate results in increased abundance of Arsenic] which results in decreased expression of ANKRD22 mRNA (PMID 32525701)
- [sodium arsenate results in increased abundance of Arsenic] which results in increased expression of ANKRD37 mRNA (PMID 32525701)
- [sodium arsenate results in increased abundance of Arsenic] which results in decreased expression of ANXA9 mRNA (PMID 32525701)
- [sodium arsenate results in increased abundance of Arsenic] which results in decreased expression of AOPEP mRNA (PMID 32525701)
- nobiletin inhibits the reaction [sodium arsenate results in increased expression of APAF1 mRNA] (PMID 38348393)
- [sodium arsenate results in increased abundance of Arsenic] which results in decreased expression of APBB3 mRNA (PMID 32525701)
- [sodium arsenate results in increased abundance of Arsenic] which results in decreased expression of APCDD1 mRNA (PMID 32525701)
- [sodium arsenate results in increased abundance of Arsenic] which results in decreased expression of APOM mRNA (PMID 32525701)
- [sodium arsenate results in increased abundance of Arsenic] which results in decreased expression of APPL2 mRNA (PMID 32525701)
- [sodium arsenate results in increased abundance of arsenic acid] which results in decreased expression of AQP3 mRNA (PMID 38630284)
- [sodium arsenate results in increased abundance of Arsenic] which results in decreased expression of AQP3 mRNA (PMID 32525701)
- [sodium arsenate results in increased abundance of arsenic acid] which results in increased expression of AQP9 mRNA (PMID 38630284)
- [sodium arsenate results in increased abundance of Arsenic] which results in decreased expression of AQP9 mRNA (PMID 32525701)
- [sodium arsenate results in increased abundance of Arsenic] which results in decreased expression of ARF1 mRNA (PMID 32525701)
- [sodium arsenate results in increased abundance of Arsenic] which results in decreased expression of ARG1 mRNA (PMID 32525701)
- [sodium arsenate results in increased abundance of Arsenic] which results in increased expression of ARHGAP25 mRNA (PMID 32525701)
- [sodium arsenate results in increased abundance of Arsenic] which results in increased expression of ARID3B mRNA (PMID 32525701)
- [sodium arsenate results in increased abundance of Arsenic] which results in decreased expression of ARID5B mRNA (PMID 32525701)
- [sodium arsenate results in increased abundance of Arsenic] which results in increased expression of ARIH1 mRNA (PMID 32525701)
- [sodium arsenate results in increased abundance of Arsenic] which results in increased expression of ARK2C mRNA (PMID 32525701)
- [sodium arsenate results in increased abundance of Arsenic] which results in decreased expression of ARL5A mRNA (PMID 32525701)
- [sodium arsenate results in increased abundance of Arsenic] which results in decreased expression of ARMH1 mRNA (PMID 32525701)
- [sodium arsenate results in increased abundance of Arsenic] which results in increased expression of ASAP1 mRNA (PMID 32525701)
- [sodium arsenate results in increased abundance of Arsenic] which results in decreased expression of ASAP3 mRNA (PMID 32525701)
- [sodium arsenate results in increased abundance of Arsenic] which results in decreased expression of ASCL2 mRNA (PMID 32525701)
- [sodium arsenate results in increased abundance of Arsenic] which results in decreased expression of ASPG mRNA (PMID 32525701)
- [sodium arsenate results in increased abundance of Arsenic] which results in decreased expression of ASPRV1 mRNA (PMID 32525701)
- [sodium arsenate results in increased abundance of Arsenic] which results in increased expression of ATF2 mRNA (PMID 32525701)
- [sodium arsenate results in increased abundance of arsenic acid] which results in increased expression of ATF3 mRNA (PMID 38630284)
- [sodium arsenate results in increased abundance of arsenic acid] which results in increased expression of ATF3 protein (PMID 38630284)
- ATG7 protein affects the reaction [[sodium arsenate results in increased abundance of Arsenic] which results in increased expression of HMOX1 protein] (PMID 32525701)
- nobiletin inhibits the reaction [sodium arsenate results in increased expression of ATG7 protein] (PMID 38348393)
- [sodium arsenate results in increased abundance of Arsenic] which results in decreased expression of ATP10B mRNA (PMID 32525701)
- [sodium arsenate results in increased abundance of Arsenic] which results in decreased expression of ATP12A mRNA (PMID 32525701)
- nobiletin inhibits the reaction [sodium arsenate results in decreased expression of ATP2A2 protein] (PMID 38348393)
- [sodium arsenate results in increased abundance of Arsenic] which results in decreased expression of ATP6V0E2 mRNA (PMID 32525701)
- [sodium arsenate results in increased abundance of Arsenic] which results in decreased expression of ATP6V1C2 mRNA (PMID 32525701)
- [sodium arsenate results in increased abundance of Arsenic] which results in decreased expression of ATP6V1C2 protein (PMID 32525701)
- nobiletin inhibits the reaction [sodium arsenate results in decreased expression of ATPAF1 protein] (PMID 38348393)
- [sodium arsenate results in increased abundance of Arsenic] which results in increased expression of ATXN2L mRNA (PMID 32525701)
- nobiletin inhibits the reaction [sodium arsenate results in decreased expression of AVEN protein] (PMID 38348393)
- [sodium arsenate results in increased abundance of Arsenic] which results in increased expression of AXL mRNA (PMID 32525701)
- [sodium arsenate results in increased abundance of Arsenic] which results in decreased expression of AZGP1 mRNA (PMID 32525701)
- [sodium arsenate results in increased abundance of Arsenic] which results in decreased expression of B9D1 mRNA (PMID 32525701)
- [sodium arsenate results in increased abundance of Arsenic] which results in increased expression of and affects the localization of BACH1 protein (PMID 33434570)
- [sodium arsenate results in increased abundance of Arsenic] which results in increased expression of BACH1 mRNA (PMID 33434570)
- [sodium arsenate results in increased abundance of Arsenic] which results in decreased expression of BBOX1 mRNA (PMID 32525701)
- [sodium arsenate results in increased abundance of Arsenic] which results in increased expression of BCAR1 mRNA (PMID 32525701)
- [sodium arsenate results in increased abundance of Arsenic] which results in increased expression of BCAR3 mRNA (PMID 32525701)
- [sodium arsenate results in increased abundance of Arsenic] which results in increased expression of BCL2L1 mRNA (PMID 32525701)
- [sodium arsenate results in increased abundance of Arsenic] which results in decreased expression of BLMH mRNA (PMID 32525701)
- [sodium arsenate results in increased abundance of Arsenic] which results in decreased expression of BMP4 mRNA (PMID 32525701)
- [sodium arsenate results in increased abundance of Arsenic] which results in decreased expression of BNIPL mRNA (PMID 32525701)
- [sodium arsenate results in increased abundance of Arsenic] which results in decreased expression of BPIFC mRNA (PMID 32525701)
- nobiletin inhibits the reaction [sodium arsenate results in decreased expression of C1QBP protein] (PMID 38348393)
- [sodium arsenate results in increased abundance of Arsenic] which results in decreased expression of C2CD4B mRNA (PMID 32525701)
- [sodium arsenate results in increased abundance of Arsenic] which results in decreased expression of C2ORF76 mRNA (PMID 32525701)
- [sodium arsenate results in increased abundance of Arsenic] which results in decreased expression of C5 mRNA (PMID 32525701)
- [sodium arsenate results in increased abundance of Arsenic] which results in decreased expression of C5ORF46 mRNA (PMID 32525701)
- [sodium arsenate results in increased abundance of Arsenic] which results in decreased expression of C6ORF15 mRNA (PMID 32525701)
- [sodium arsenate results in increased abundance of Arsenic] which results in decreased expression of C6ORF52 mRNA (PMID 32525701)
- [sodium arsenate results in increased abundance of Arsenic] which results in increased expression of CACYBP mRNA (PMID 32525701)
- [sodium arsenate results in increased abundance of Arsenic] which results in increased expression of CACYBPP2 mRNA (PMID 32525701)
- [sodium arsenate results in increased abundance of Arsenic] which results in decreased expression of CALB2 mRNA (PMID 32525701)
- [sodium arsenate results in increased abundance of Arsenic] which results in decreased expression of CALML3 mRNA (PMID 32525701)
- [sodium arsenate results in increased abundance of Arsenic] which results in decreased expression of CALML5 mRNA (PMID 32525701)
- [sodium arsenate results in increased abundance of Arsenic] which results in decreased expression of CARD18 mRNA (PMID 32525701)
- [sodium arsenate results in increased abundance of Arsenic] which results in decreased expression of CASC15 mRNA (PMID 32525701)
- [sodium arsenate results in increased abundance of Arsenic] which results in decreased expression of CASP1 mRNA (PMID 32525701)
- nobiletin inhibits the reaction [sodium arsenate results in decreased expression of CASP3 protein] (PMID 38348393)
- nobiletin inhibits the reaction [sodium arsenate results in increased expression of CASP3 mRNA] (PMID 38348393)
- [sodium arsenate results in increased abundance of arsenic acid] which results in increased cleavage of CASP3 protein (PMID 38630284)
- [sodium arsenate results in increased abundance of Arsenic] which results in decreased expression of CASTOR1 mRNA (PMID 32525701)
- nobiletin inhibits the reaction [sodium arsenate results in decreased expression of CAT protein] (PMID 38348393)
- [sodium arsenate results in increased abundance of Arsenic] which results in decreased expression of CATSPER2P1 mRNA (PMID 32525701)
- [sodium arsenate results in increased abundance of Arsenic] which results in decreased expression of CBR4 mRNA (PMID 32525701)
- [sodium arsenate results in increased abundance of Arsenic] which results in decreased expression of CCDC3 mRNA (PMID 32525701)
- [sodium arsenate results in increased abundance of Arsenic] which results in decreased expression of CCDC74A mRNA (PMID 32525701)
- [sodium arsenate results in increased abundance of Arsenic] which results in decreased expression of CCDC74B mRNA (PMID 32525701)
- [sodium arsenate results in increased abundance of arsenic acid] which results in decreased expression of CCDC88C mRNA (PMID 38630284)
- [sodium arsenate results in increased abundance of Arsenic] which results in decreased expression of CCL20 mRNA (PMID 32525701)
- [sodium arsenate results in increased abundance of Arsenic] which results in increased expression of CCNJL mRNA (PMID 32525701)
- [sodium arsenate results in increased abundance of Arsenic] which results in decreased expression of CD14 mRNA (PMID 32525701)
- [sodium arsenate results in increased abundance of Arsenic] which results in increased expression of CD2 mRNA (PMID 32525701)
- [sodium arsenate results in increased abundance of Arsenic] which results in decreased expression of CD36 mRNA (PMID 32525701)
- [sodium arsenate results in increased abundance of Arsenic] which results in increased expression of CD68 mRNA (PMID 32525701)
- [sodium arsenate results in increased abundance of Arsenic] which results in increased expression of CD86 mRNA (PMID 32525701)
- [sodium arsenate results in increased abundance of Arsenic] which results in increased expression of CDC25A mRNA (PMID 32525701)
- [CDC25B protein co-treated with GLRX protein co-treated with GSR protein co-treated with Glutathione] results in increased reduction of sodium arsenate (PMID 20025242)
- [sodium arsenate results in increased abundance of Arsenic] which results in increased expression of CDC25B mRNA (PMID 32525701)
- [CDC25C protein co-treated with GLRX protein co-treated with GSR protein co-treated with Glutathione] results in increased reduction of sodium arsenate (PMID 20025242)
- nobiletin inhibits the reaction [sodium arsenate results in decreased expression of CDC37 protein] (PMID 38348393)
- [sodium arsenate results in increased abundance of Arsenic] which results in increased expression of CDK18 mRNA (PMID 32525701)
- [sodium arsenate results in increased abundance of Arsenic] which results in decreased expression of CDKN2B mRNA (PMID 32525701)
- [sodium arsenate results in increased abundance of Arsenic] which results in increased expression of CDR2 mRNA (PMID 32525701)
- [sodium arsenate results in increased abundance of Arsenic] which results in increased expression of CDR2L mRNA (PMID 32525701)
- [sodium arsenate results in increased abundance of Arsenic] which results in decreased expression of CDSN mRNA (PMID 32525701)
- [sodium arsenate results in increased abundance of Arsenic] which results in decreased expression of CEBPA mRNA (PMID 32525701)
- [sodium arsenate results in increased abundance of Arsenic] which results in decreased expression of CEBPA-DT mRNA (PMID 32525701)
- [sodium arsenate results in increased abundance of Arsenic] which results in increased expression of CELF1 mRNA (PMID 32525701)
- [sodium arsenate results in increased abundance of Arsenic] which results in decreased expression of CEMIP mRNA (PMID 32525701)
- [sodium arsenate results in increased abundance of Arsenic] which results in decreased expression of CENPM mRNA (PMID 32525701)
- [sodium arsenate results in increased abundance of Arsenic] which results in decreased expression of CES4A mRNA (PMID 32525701)
- [sodium arsenate results in increased abundance of Arsenic] which results in decreased expression of CFAP300 mRNA (PMID 32525701)
- [sodium arsenate results in increased abundance of Arsenic] which results in decreased expression of CFB mRNA (PMID 32525701)
- [sodium arsenate results in increased abundance of Arsenic] which results in increased expression of CGGBP1 mRNA (PMID 32525701)
- [sodium arsenate results in increased abundance of Arsenic] which results in decreased expression of CGN mRNA (PMID 32525701)
- [sodium arsenate results in increased abundance of arsenic acid] which results in increased expression of CHAC1 mRNA (PMID 38630284)
- [sodium arsenate results in increased abundance of Arsenic] which results in increased expression of CHCHD3 mRNA (PMID 32525701)
- nobiletin inhibits the reaction [sodium arsenate results in decreased expression of CHMP4B protein] (PMID 38348393)
